Therapeutic targets by traditional Chinese medicine for ischemia-reperfusion injury induced apoptosis on cardiovascular and cerebrovascular diseases
Therapeutic targets by traditional Chinese medicine for ischemia-reperfusion injury induced apoptosis on cardiovascular and cerebrovascular diseases. Xiuli Cheng, et al. Front Pharmacol. 2022;13:934256. PMC9437626, F2

Endogenous and exogenous apoptotic events are involved in ischemic cardio-brain injuries. Major apoptosis pathways include mitochondria-dependent and death receptor-mediated. These apoptosis pathways together interacted mutually when ischemic diseases occurred. For the former, hypoxia-induced ROS surge and DNA damage directly activated caspase-2 and downstream Bid-activated mitochondrial apoptosis. In parallel, the activated p53 also stimulated the mitochondrial apoptotic process. Meanwhile, DNA damage, ER stress and hypoxia metabolic stress can evoke the mitochondrial apoptosis pathway by activating BH-3 only protein. As for the specific process of mitochondrial apoptosis, Bax and Bak dimers induced by hypoxia formed the channels of cyt-c and AIF in and out on the mitochondrial membrane, which further infuriated the overexpression of Apaf-1, caspase-9 and the apoptosis executor caspase-3 to seduce apoptosis. On the contrary, the increased Smac could negatively inhibit IAPs to further subdue mitochondrial apoptosis. For the latter, pro-caspase-8 and pro-caspase-10 could be activated by the combination of death receptors (FasL/TRAIL) and death ligands (Fas/TRAILR). Together with ER stress and caspase-2, caspase-3/6/7 was thus triggered to result in apoptosis. On the other hand, the formation of TRADD, TRAF, CIAP1/2 and RIPK1 complexes activated by TNF can also lead to apoptosis by irritating caspase-3/6/7/8.

Text mining of the figure suggests these Homo sapiens genes: BAX, BID, C2, TRADD, TNF
